Relations of Homo sapiens PIKFYVE in HumanCyc, through Pathway Commons
The pairs below are inferred automatically from reactions and complexes. Any citations are for those, not for the pair itself.

PIKFYVE catalyses a step that follows the step catalysed by INPP4A [PMID 7608176, 8132601, 9295334, 10419465, 11706043, 15716355 and 3 more]; INPP4B [PMID 7608176, 9295334, 10419465, 11706043, 15716355, 17556371 and 2 more].